Target: LMBR1
Organism: Homo sapiens
Identifier: Q8WVP7
Protein name: Limb region 1 protein homolog

Regulation collected from pathway and interaction resources:
FOXP3 (Forkhead box protein P3) regulates transcription of LMBR1 [HTRIdb; PMID 20554955]
hsa-miR-758-5p targets the mRNA of LMBR1 [miRTarBase; PMID 35562763]

Intercellular roles and location: cell surface, extracellular, intracellular, transmembrane